Pathway figure: Sphingolipid metabolism in the immune microenvironment of gastric cancer: current insights and future directions
Paper: Regulation of sphingolipid metabolism in the immune microenvironment of gastric cancer: current insights and future directions. Yunqi Hua, et al. Front Oncol. 2025;15(NA). PMC12350363, F1
Possible Homo sapiens genes, matched automatically to the figure's text: CER1, SPHK1, SPHK2

Caption: Sphingolipid metabolic pathway diagram1
